SESN3: innate immunity interactions
Curated in InnateDB. Organism: Homo sapiens.

SESN3 interacts with ELAVL1 (physical association; SESN3 rna). anti bait coimmunoprecipitation, epithelial cell, cervical cancer cell line, PMID 19322201